Pathway: selenocysteinyl-tRNA(Sec) biosynthesis
Organism: Rhodopseudomonas palustris (strain ATCC BAA-98 / CGA009)

Class: Aminoacyl-tRNA biosynthesis

Sub-pathway: L-seryl-tRNA(Sec) from L-serine and tRNA(Sec)
Step 1 of 1: Serine--tRNA ligase, gene serS (RPA2845), UniProt Q6N5X5, EC 6.1.1.11
  tRNA(Ser) + L-serine + ATP = L-seryl-tRNA(Ser) + AMP + diphosphate + H(+) [RHEA:12292]
  tRNA(Sec) + L-serine + ATP = L-seryl-tRNA(Sec) + AMP + diphosphate + H(+) [RHEA:42580]
  Location: Cytoplasm
  Function: Catalyzes the attachment of serine to tRNA(Ser). Is also able to aminoacylate tRNA(Sec) with serine, to form the misacylated tRNA L-seryl-tRNA(Sec), which will be further converted into selenocysteinyl-tRNA(Sec).
  Evidence for the pathway: by sequence model
